Brr6 - gene recruitment, transcriptional regulation at nuclear envelope
Organism: Saccharomyces cerevisiae S288C
Type: Gene Ontology causal activity model

Activities:
1. chromatin binding, enabled by BRR6 [direct assay: PMID 30133335]
   occurs in: nuclear envelope [PMID 11483521, PMID 26432634]
   part of: regulation of transcription by RNA polymerase II [PMID 30133335]

Gene products: BRR6